Curated chemical-gene interactions, Comparative Toxicogenomics Database
Organism: Homo sapiens

The compound analog results in decreased activity of protein:
- ODC1 (PMID 19576191)

The compound results in decreased activity of protein:
- ODC1 (PMID 19576191)

The compound analog results in increased activity of protein:
- SAT1 (PMID 19576191)

The compound results in increased activity of protein:
- SAT1 (PMID 19576191)

Interactions in context:
- the compound inhibits the reaction [Scopolamine Derivatives binds to CHRM1 protein] (PMID 11306684)
- the compound inhibits the reaction [N-Methylscopolamine binds to CHRM2 protein] (PMID 9846649)
- the compound inhibits the reaction [Scopolamine Derivatives binds to CHRM4 protein] (PMID 11306684)
- the compound inhibits the reaction [N-Methylscopolamine binds to CHRM5 protein] (PMID 9846649)

Compound: methoctramine (MeSH C054938)
